A KEGG ortholog group

Pathways:
- ABC transporters (map02010)

Functional classification:
- KEGG Orthology (KO) > Brite Hierarchies > Protein families: signaling and cellular processes > Transporters
- Transporters > ABC transporters, eukaryotic type > ABCB (MDR/TAP) subfamily > ABCB1, 4, 5 subgroups

The ortholog described above: ATP-binding cassette, subfamily B (MDR/TAP), member 5
KEGG ortholog K05660
Symbol: ABCB5

Genes in model organisms:
- Homo sapiens (human): ABCB5
- Mus musculus (house mouse): Abcb5
- Rattus norvegicus (rat): Abcb5
- Danio rerio (zebrafish): abcb5

Cross-references:
- TC: 3.A.1.201

References:
- Kawanobe T et al. Expression of human ABCB5 confers resistance to taxanes and anthracyclines. Biochem Biophys Res Commun 418:736-41 (2012) doi:10.1016/j.bbrc.2012.01.090
